Simplified diagram of the comparative roles of ThiM and NudJ
Antimutator and Mutational Spectrum Effects Can Combine to Reduce Evolutionary Potential in Escherichia coli ΔnudJ. Rowan Green, et al. Mol Biol Evol. 2025 Aug;42(8). PMC12359138, F2

Simplified diagram of the comparative roles of ThiM and NudJ. In the prenylated FMN biosynthesis pathway, both NudJ and ThiM produce DMAP, enabling prenylated FMN production. However, in thiamin pyrophosphate salvage, ThiM contributes positively to TPP production while NudJ antagonises TPP production. The antagonistic roles of NudJ and IspA in polyisoprenoid biosynthesis are also included. See main text for references associated with all reactions shown. All chemical structures were generated using the RCSB PDB Chemical Sketch Tool (https://www.rcsb.org/chemical-sketch)
